MNXR177886: RXN4FS-11.c

Reaction: L-gulono-1,4-lactone (MNXM1105120) = L-ascorbate (MNXM727871)
Not balanced or not checked.

The same reaction in each source database:
- ModelSEED rxn26758 (RXN4FS-11.c): L-Gulonolactone = L-Ascorbate + 3 H+
- ModelSEED rxn28843 (RXN4FS-11.m): L-Gulonolactone = L-Ascorbate + 3 H+
